MNXR199410: reaction in the MetaNetX namespace

Reaction: UDP-2-acetamido-4-amino-2,4,6-trideoxy-alpha-D-galactose (MNXM1100749) + an N10-formyltetrahydrofolate (MNXM8615) = a tetrahydrofolate (MNXM13027) + UDP-2-acetamido-4-formamido-2,4,6-trideoxy-alpha-D-galactose (MNXM1559544)
Not balanced or not checked.
Compounds:
- UDP-2-acetamido-4-amino-2,4,6-trideoxy-alpha-D-galactose (MNXM1100749; chebi:232291), C17H27N4O15P2, charge -1, SMILES CC(=O)N[C@H]1[C@@H](OP(=O)([O-])OP(=O)([O-])OC[C@H]2O[C@@H](N3C=CC(=O)NC3=O)[C@H](O)[C@@H]2O)O[C@H](C)[C@H]([NH3+])[C@@H]1O
- an N10-formyltetrahydrofolate (MNXM8615; metacycM:FORMYL-THF-GLU-N), C20H21N7O6*, charge -1, SMILES [*]C(=O)CC[C@H](NC(=O)C1=CC=C(N(C=O)C[C@H]2CNC3=C(N2)C(=O)NC(N)=N3)C=C1)C(=O)[O-]
- a tetrahydrofolate (MNXM13027; metacycM:THF-GLU-N), C19H21N7O5*, charge -1, SMILES [*]C(=O)CC[C@H](NC(=O)C1=CC=C(NC[C@H]2CNC3=C(N2)C(=O)NC(N)=N3)C=C1)C(=O)[O-]
- UDP-2-acetamido-4-formamido-2,4,6-trideoxy-alpha-D-galactose (MNXM1559544; metacycM:CPD-24822), C18H26N4O16P2, charge -2, SMILES CC(=O)N[C@H]1[C@@H](OP(=O)([O-])OP(=O)([O-])OC[C@H]2O[C@@H](N3C=CC(=O)NC3=O)[C@H](O)[C@@H]2O)O[C@H](C)[C@H](NC=O)[C@@H]1O
EC numbers: 2.1.2

The same reaction in each source database:
- MetaCyc RXN-22588: UDP-2-acetamido-4-amino-2,4,6-trideoxy-alpha-D-galactose + an N10-formyltetrahydrofolate => UDP-2-acetamido-4-formamido-2,4,6-trideoxy-alpha-D-galactose + a tetrahydrofolate + H+
